RHEA:55364: 6 isopentenyl diphosphate + (2E,6E)-farnesyl diphosphate = all-trans-nonaprenyl diphosphate + 6 diphosphate

Left side:
- 6 x isopentenyl diphosphate [isopentenyl diphosphate(3−)]: CHEBI:128769; formula C5H9O7P2, charge -3; SMILES C=C(C)CCOP(=O)([O-])OP(=O)([O-])[O-]
- (2E,6E)-farnesyl diphosphate [2-trans,6-trans-farnesyl diphosphate(3−)]: CHEBI:175763; formula C15H25O7P2, charge -3; SMILES CC(C)=CCC/C(C)=C/CC/C(C)=C/COP(=O)([O-])OP(=O)([O-])[O-]
Right side:
- all-trans-nonaprenyl diphosphate [all-trans-nonaprenyl diphosphate(3−)]: CHEBI:58391; formula C45H73O7P2, charge -3; SMILES CC(C)=CCC/C(C)=C/CC/C(C)=C/CC/C(C)=C/CC/C(C)=C/CC/C(C)=C/CC/C(C)=C/CC/C(C)=C/CC/C(C)=C/COP(=O)([O-])OP(=O)([O-])[O-]
- 6 x diphosphate [diphosphate(3−)]: CHEBI:33019; formula HO7P2, charge -3; SMILES O=P([O-])([O-])OP(=O)([O-])O
Reaction SMILES (left to right): C=C(C)CCOP(=O)([O-])OP(=O)([O-])[O-].C=C(C)CCOP(=O)([O-])OP(=O)([O-])[O-].C=C(C)CCOP(=O)([O-])OP(=O)([O-])[O-].C=C(C)CCOP(=O)([O-])OP(=O)([O-])[O-].C=C(C)CCOP(=O)([O-])OP(=O)([O-])[O-].C=C(C)CCOP(=O)([O-])OP(=O)([O-])[O-].CC(C)=CCC/C(C)=C/CC/C(C)=C/COP(=O)([O-])OP(=O)([O-])[O-]>>CC(C)=CCC/C(C)=C/CC/C(C)=C/CC/C(C)=C/CC/C(C)=C/CC/C(C)=C/CC/C(C)=C/CC/C(C)=C/CC/C(C)=C/COP(=O)([O-])OP(=O)([O-])[O-].O=P([O-])([O-])OP(=O)([O-])O.O=P([O-])([O-])OP(=O)([O-])O.O=P([O-])([O-])OP(=O)([O-])O.O=P([O-])([O-])OP(=O)([O-])O.O=P([O-])([O-])OP(=O)([O-])O.O=P([O-])([O-])OP(=O)([O-])O
Status: approved, chemically balanced.

Enzymes curated in Swiss-Prot (5 proteins, 3 organisms):
- Mus musculus (Mouse): Pdss1, All trans-polyprenyl-diphosphate synthase PDSS1 (Q33DR2; physiological direction left-to-right; experimental; PMID:16262699); Pdss2, All trans-polyprenyl-diphosphate synthase PDSS2 (Q33DR3; physiological direction left-to-right; experimental; PMID:16262699)
- Homo sapiens (Human): PDSS1, All trans-polyprenyl-diphosphate synthase PDSS1 (Q5T2R2; physiological direction left-to-right; by similarity); PDSS2, All trans-polyprenyl-diphosphate synthase PDSS2 (Q86YH6; physiological direction left-to-right; by similarity)
- Rattus norvegicus (Rat): Pdss2, All trans-polyprenyl-diphosphate synthase PDSS2 (Q5U2R1; physiological direction left-to-right; by similarity)

Literature: PMID:16262699
